Organism: Homo sapiens
Source: scConnect, family

Members (3):
GPR119, GPR18, GPR55

Category: GPR18, GPR55 and GPR119